One subsystem of iEC55989_1330, a genome-scale metabolic model of Escherichia coli 55989: 3 reactions and 3 genes.

- 2 H2O + Nicotinamide adenine dinucleotide + Piperideine => 5-Aminopentanoate + H+ + Nicotinamide adenine dinucleotide - reduced in the cytosol. Piperideine dehydrogenase (EC 1.5.1), encoded by garR [EC55989_3543]. MetaNetX MNXR103138.
- H2O + Nicotinamide adenine dinucleotide + 5-Oxopentanoate <=> Glutarate + 2 H+ + Nicotinamide adenine dinucleotide - reduced in the cytosol. Glutarate-semialdehyde:NAD+ oxidoreductase (EC 1.2.1.20), encoded by gabD [EC55989_2929]. Rhea 12065, 12064; KEGG R02401; MetaNetX MNXR102248.
- ATP + Coenzyme A + Glutarate => ADP + Glutaryl-CoA mitochondria + Phosphate in the cytosol. Glutaryl-CoA synthetase (EC 6.2.1.6), encoded by sucD [EC55989_0712]. Rhea 14172, 14169; KEGG R02402; MetaNetX MNXR100212.

Genes: garR, gabD, sucD

Subsystem: Lysine Metabolism